Stachydrine (cpd07061) in ModelSEED biochemistry

formula C7H13NO2, charge 0, mass 143.0; SMILES C[N+]1(C)CCC[C@H]1C(=O)[O-]; InChIKey CMUNUTVVOOHQPW-LURJTMIESA-N

Synonyms: (2S)-1,1-dimethylpyrrolidinium-2-carboxylate; (S)-2-carboxylato-1,1-dimethylpyrrolidinium; N,N-dimethyl L-proline; N,N-dimethylproline; L-proline betaine; N,N-dimethyl proline; N,N-dimethyl-L-proline; Proline betaine

KEGG C10172; MetaCyc CPD-821; ChEBI 35280; BiGG prolb

Formed in:
- H2O [inside] + ATP [inside] + Stachydrine [outside] => ADP [inside] + Phosphate [inside] + H+ [inside] + Stachydrine [inside] (rxn10073)
Consumed in:
- H+ + Stachydrine + Demethylated-methyl-acceptors <=> monomethyl proline + Methylated-methyl-acceptors (rxn20729)
- Stachydrine <=> (2R)-1,1-dimethylpyrrolidin-1-ium-2-carboxylate (rxn40581)
- O2 + H+ + Stachydrine + NADH-P-OR-NOP <=> H2O + Formaldehyde + monomethyl proline + NAD-P-OR-NOP (rxn42406)
- NADPH + O2 + H+ + Stachydrine <=> H2O + NADP + Formaldehyde + monomethyl proline (rxn49276)
- NADH + O2 + H+ + Stachydrine <=> H2O + NAD + Formaldehyde + monomethyl proline (rxn55094)
- H+ + Stachydrine + a [Co(I) quaternary-amine-specific corrinoid protein] <=> monomethyl proline + a [methyl-Co(III) quaternary-amine-specific corrinoid protein] (rxn58094)